Map2k1 (MGI:MGI:1346866)
GO-CAM causal activity model. Organism: Mus musculus.

Annotated activities:
- Map2k1 has MAP kinase kinase activity [PMID 11841548]
- Map2k1 acts causally upstream of or within placenta blood vessel development (results in development of extraembryonic vascular system) [PMID 10209122]
- Map2k1 acts causally upstream of or within trachea formation [PMID 25100655]
- Map2k1 acts causally upstream of or within thyroid gland development [PMID 18952847]
- Map2k1 acts causally upstream of or within positive regulation of Ras protein signal transduction [PMID 19029245]
- Map2k1 acts causally upstream of or within Bergmann glial cell differentiation [PMID 24431450]
- Map2k1 acts causally upstream of or within cerebellar cortex formation [PMID 24431450]
- Map2k1 acts causally upstream of or within positive regulation of axonogenesis [PMID 24733831]
- Map2k1 acts causally upstream of or within heart development [PMID 18952847]
- Map2k1 acts causally upstream of or within protein phosphorylation [PMID 15896720]
- Map2k1 acts causally upstream of or within regulation of axon regeneration [PMID 24733831]
- Map2k1 acts causally upstream of or within keratinocyte differentiation [PMID 11841548]
- Map2k1 acts causally upstream of or within positive regulation of MAPK cascade [PMID 15896720]
- Map2k1 acts causally upstream of or within epithelial cell proliferation involved in lung morphogenesis (occurs in right lung epithelium) [PMID 25100655]
- Map2k1 acts causally upstream of or within ERK1 and ERK2 cascade (occurs in left lung mesenchyme) [PMID 25100655]
- Map2k1 acts causally upstream of or within thymus development [PMID 18952847]
- Map2k1 acts causally upstream of or within cell motility [PMID 10209122]
- Map2k1 acts causally upstream of or within lung morphogenesis [PMID 25100655]
- Map2k1 acts causally upstream of or within labyrinthine layer development (results in development of extraembryonic vascular system) [PMID 10209122]
- Map2k1 acts causally upstream of or within face development [PMID 18952847]
- Map2k1 acts causally upstream of or within epithelial cell proliferation involved in lung morphogenesis (occurs in left lung epithelium) [PMID 25100655]
- Map2k1 acts causally upstream of or within ERK1 and ERK2 cascade (occurs in right lung mesenchyme) [PMID 25100655]
- Map2k1 acts causally upstream of or within positive regulation of cell differentiation (occurs in primitive endoderm) [PMID 16908534]
- Map2k1 acts causally upstream of or within neuron differentiation (occurs in forebrain; results in acquisition of features of CNS neuron (sensu Vertebrata)) [PMID 15145949]
- Map2k1 has protein binding [PMID 22572157]
Other statements:
- Map2k1 (located in endoplasmic reticulum) [PMID 22572157]